6-deoxy-6-sulfo-D-gluconate hydro-lyase (2-dehydro-3,6-dideoxy-6-sulfo-D-gluconate-forming)
KEGG reaction R11214

Equation
6-Deoxy-6-sulfo-D-gluconate <=> 2-Dehydro-3,6-dideoxy-6-sulfo-D-gluconate + H2O

Compounds
  H2O (C00001, H2O)
  2-Dehydro-3,6-dideoxy-6-sulfo-D-gluconate (C21180, C6H10O8S)
  6-Deoxy-6-sulfo-D-gluconate (C21182, C6H12O9S)

Substrate-product pairs
  2-Dehydro-3,6-dideoxy-6-sulfo-D-gluconate / 6-Deoxy-6-sulfo-D-gluconate (RC00543)

Pathways
  Sulfoquinovose metabolism (map00566)
  Metabolic pathways (map01100)

Modules
  Sulfoquinovose degradation, sulfoglycolytic Entner-Doudoroff pathway, sulfoquinovose => (S)-3-sulfolactate (M01050)

Enzymes
  6-deoxy-6-sulfo-D-gluconate dehydratase (EC 4.2.1.162)

Orthologs
  6-deoxy-6-sulfo-D-gluconate dehydratase (K28633)

Cross-references
  RHEA: 47915
